A biochemical reaction

[Equation]
HBOA + [Reduced NADPH---hemoprotein reductase] + Oxygen <=> DIBOA + [Oxidized NADPH---hemoprotein reductase] + H2O

[Compounds]
H2O (C00001, H2O)
Oxygen (C00007, O2)
[Reduced NADPH---hemoprotein reductase] (C03024)
[Oxidized NADPH---hemoprotein reductase] (C03161)
HBOA (C15769, C8H7NO3)
DIBOA (C15770, C8H7NO4)

[Substrate-product pairs]
HBOA / DIBOA (RC02076)

[Pathways]
Benzoxazinoid biosynthesis (map00402)
Biosynthesis of various plant secondary metabolites (map00999)
Metabolic pathways (map01100)
Biosynthesis of secondary metabolites (map01110)

[Modules]
Benzoxazinoid biosynthesis, indoleglycerol phosphate => DIMBOA-glucoside (M00952)

The reaction described above: 2-hydroxy-2H-1,4-benzoxazin-3(4H)-one,[reduced NADPH---hemoprotein reductase]:oxygen oxidoreductase (N-hydroxylating)
KEGG reaction R07423

[Enzymes]
2-hydroxy-1,4-benzoxazin-3-one monooxygenase (EC 1.14.14.110)

[Orthologs]
2-hydroxy-1,4-benzoxazin-3-one monooxygenase (BX5, CYP71C3, K13226)

[Cross-references]
RHEA: 31942
